Protein: Sptan1 (spectrin alpha, non-erythrocytic 1)
Species: Mus musculus
Database: PhosphoSitePlus regulatory sites
Protein type: Adaptor/scaffold; Cytoskeletal; Motility/polarity/chemotaxis
UniProt: P16546

Modified sites with a known effect (1):
- S1302 phosphorylation: TAQRLIQsHPESAED | domain Spectrin | function: molecular association, regulation | process: cell growth, altered | protein binding: 14-3-3 beta (induced); NCAM1 (induced) | note: inhibits NCAM-stimulated neurite growth | PMID 20598904
